Leonurus herb (JP18)
KEGG drug D06913
Also called: Leonuri herba; Yakumoso

## Properties
* Source: Leonurus sibiricus, Leonurus japonicus
* Component: Leonurine, Stachydrine, Leonuridine, Leonurinin, Rutin, Benzoic acid, Lauric acid , Linolenic acid, Oleic acid, Arginine, 4-Guanidino-1-butanol, 4-Guanidinobutyric acid, Sterol, Stachyose, Vitamin A

## Efficacy
* Analeptic, Emmenagogue, Hemostatic

## Classification
* Therapeutic category of drugs in Japan > 5  Crude drugs and Chinese medicine formulations > 51  Crude drugs > 510  Crude drugs > 5100  Crude drugs
* Risk category of Japanese OTC drugs > Second-class OTC drugs > Crude drugs > Leonuri herba
* Risk category of Japanese OTC drugs > Third-class OTC drugs > Crude drugs > Leonuri herba
* Traditional Chinese Medicine in Japan > Crude drugs > Drugs for blood > Drugs for removing blood stasis
* Crude drugs > Dicot plants: asterids > Lamiaceae (mint family)
* Drugs listed in the Japanese Pharmacopoeia > Crude drugs

## Comment
* Leonurus herb: Lamiaceae (mint family) Leonurus japonicus, Leonurus sibiricus herb (aerial part, flower season); Standards for non-pharmacopoeial crude drugs
* Therapeutic category: 5100
* Product: D06913<JP>

## Cross-references
* PubChem: 51091255
